adenosylcobinamide-GDP ribazoletransferase
KEGG ortholog K02233
Symbol: cobS, cobV
EC: 2.7.8.26

## Reactions catalysed
- Cobamide coenzyme + GMP <=> Adenosine-GDP-cobinamide + alpha-Ribazole (R05223)
- Adenosine-GDP-cobinamide + N1-(5-Phospho-alpha-D-ribosyl)-5,6-dimethylbenzimidazole <=> GMP + Adenosylcobalamin 5'-phosphate (R11174)

## Pathways
- Porphyrin metabolism (map00860)
- Metabolic pathways (map01100)
- Biosynthesis of cofactors (map01240)

## Modules
- Cobalamin biosynthesis, cobyrinate a,c-diamide => cobalamin (M00122)

## Functional classification
- Enzymes > 2. Transferases > 2.7  Transferring phosphorus-containing groups > 2.7.8  Transferases for other substituted phosphate groups > 2.7.8.26  adenosylcobinamide-GDP ribazoletransferase

## Genes in model organisms
- Escherichia coli K-12 MG1655: cobS
- Mycobacterium tuberculosis H37Rv: cobS
- Pseudomonas aeruginosa PAO1: cobV
- Synechocystis sp. PCC 6803: slr0636

## Cross-references
- COG: COG0368
- GO: 0008818

## References
- Roth JR et al. Characterization of the cobalamin (vitamin B12) biosynthetic genes of Salmonella typhimurium. J Bacteriol 175:3303-16 (1993) PMID:8501034
- Cheong CG et al. Three-dimensional structure of the L-threonine-O-3-phosphate decarboxylase (CobD) enzyme from Salmonella enterica. Biochemistry 41:4798-808 (2002) doi:10.1021/bi012111w
